Automatic matches of the figure's words to Homo sapiens gene names (unchecked): ANGPT1, ANGPT2, CDH5, RAC1, RHO

Caption: Scheme of the endothelial angiopoietin (Angpt)/Tie2 system highlighting fundamental signalling pathways. Angpt-1 ligation phosphorylates and thereby activates the Tie2 receptor promoting an anti-inflammatory signal via inhibition of surface adhesion molecule expression and the transcription factor NfkB. Moreover, the PI3K/Akt pathway promotes an antiapoptotic, prosurvival signal. The antipermeability effects are induced by maintaining the cytoskeletal architecture in a cortical quiescent formation. On a signalling level this is achieved by simultaneous inhibition of the Rho kinase and activation of the small GTPase Rac1 via IQGAP1 binding. Direct effects on the adherens junction protein VE-cadherin via src have also been reported. Upon stimulation, endothelial cells release prestored Angpt-2 from Weibel Palade bodies into the circulation. Angpt-2 competitively antagonizes positive Angpt-1/Tie2 signalling, thus dramatically activating the endothelial cell and priming it for further inflammatory stimuli.
Paper: Role of Angiopoietin/Tie2 in Critical Illness: Promising Biomarker, Disease Mediator, and Therapeutic Target?. Alexander Lukasz, et al. Scientifica (Cairo). 2012;2012:160174. PMC3820656, F1
Pathway figure: Scheme of the endothelial angiopoietin (Angpt)/Tie2 system highlighting fundamental signalling pathways
